Caption: Hyperhomocysteinemia, the most common alteration of the transsulfuration pathway (red plot), contributes to multiorgan damage. This imbalance can potentially be restored (green plot) through supplementation/treatment with (a) folic acid and non-sulfur amino acids (i.e., serine), (b) sulfur-containing products of the transsulfuration pathway (i.e., cysteine, taurine, glutathione, or cystine), and (c) hydrogen sulfide (H2S)-donors. Abbreviations: CSA, cysteine sulfinic acid; Cys, cysteine; DMG, dimethylglycine; GSH, reduced glutathione; Hcy, homocysteine; HHcy, hyperhomocysteinemia; Met, methionine; SAH, S-adenosyl homocysteine; SAM, S-adenosyl methionine; THF, tetrahydrofolate; γ-Glu-Cys, γ-glutamyl cysteine
Paper: Transsulfuration Pathway Products and H2S-Donors in Hyperhomocysteinemia: Potential Strategies Beyond Folic Acid. Lorenzo Flori, et al. Int J Mol Sci. 2025 Jul;26(13). PMC12249890, F3
Pathway figure: Hyperhomocysteinemia, the most common alteration of the transsulfuration pathway (red plot), contributes to multiorgan damage
